MNXR161993: Phospholipid: diacylglycerol acyltransferase (16:0/16:1(9Z)/18:3(6Z,9Z,12Z))

Reaction: 1,2-Diacyl-sn-glycerol(16:0/16:1(9Z)) + Phosphatidylethanolamine(20:5(5Z,8Z,11Z,14Z,17Z)/18:3(6Z,9Z,12Z)) = 1-20:5(5Z,8Z,11Z,14Z,17Z)-2-lysophosphatidylethanolamine + Triacylglycerol (16:0/16:1(9Z)/18:3(6Z,9Z,12Z))
Not balanced or not checked.

The same reaction in each source database:
- BiGG PLDAGAT_PALM_HDE_GLNA_PE_15_c (Phospholipid: diacylglycerol acyltransferase (16:0/16:1(9Z)/18:3(6Z,9Z,12Z))): 1-20:5(5Z,8Z,11Z,14Z,17Z)-2-lysophosphatidylethanolamine + Triacylglycerol (16:0/16:1(9Z)/18:3(6Z,9Z,12Z)) = 1,2-Diacyl-sn-glycerol(16:0/16:1(9Z)) + Phosphatidylethanolamine(20:5(5Z,8Z,11Z,14Z,17Z)/18:3(6Z,9Z,12Z))
